HutC regulon
Roseovarius sp. 217, RegPrecise 3

Biological process: Histidine utilization
Effector: cis-Urocanic acid
Regulator family: GntR/Others
Regulator locus tag: ROS217_11791, ROS217_15955
Regulog: HutC - Rhodobacterales
Regulator type: Transcription factor
Regulation mode: repressor
Size: 7 genes in 4 operons
Method: comparative genomics reconstruction; positions are relative to the first gene's start codon

Regulated operons:
Operon hutF-hutC
  Site: AATATGATTAAGCATATT at -42 (score 4.1)
  hutF (ROS217_15950): Formiminoglutamic iminohydrolase (EC 3.5.3.13)
  hutC (ROS217_15955): Histidine utilization repressor, GntR family
Operon hutC
  Site: ATTATGTCTATACATATT at -187 (score 6.2)
  hutC (ROS217_11791): Histidine utilization repressor, GntR family
Operon hutI-hutH-hutU
  Site: AATATGTATAGACATAAT at -86 (score 6.2)
  hutI (ROS217_11786): Imidazolonepropionase (EC 3.5.2.7)
  hutH (ROS217_11781): Histidine ammonia-lyase (EC 4.3.1.3)
  hutU (ROS217_11776): Urocanate hydratase (EC 4.2.1.49)
Operon hutG
  Site: AATATGCTTAATCATATT at -52 (score 4.1)
  hutG (ROS217_15945): N-formylglutamate deformylase (EC 3.5.1.68)
